Organism: Vibrio vulnificus CMCP6
Source: RegPrecise 3
Regulator type: RNA regulatory element
Size: 10 genes in 3 operons
Method: comparative genomics reconstruction; positions are relative to the first gene's start codon

Regulated operons:
Operon thiC-thiE-thiF-thiS-thiG-thiH
  Element: GTTTCACTTGTCGGA... at -246 (score 75.5)
  thiC (VV1_0964): Thiamin biosynthesis protein ThiC
  thiE (VV1_0963): Thiamin-phosphate pyrophosphorylase (EC 2.5.1.3)
  thiF (VV1_0962): Sulfur carrier protein adenylyltransferase ThiF
  thiS (VV1_0961): Sulfur carrier protein ThiS
  thiG (VV1_0960): Thiazole biosynthesis protein ThiG
  thiH (VV1_0959): Thiazole biosynthesis protein ThiH
Operon thiB-thiP-thiQ
  Element: GAACCACTCATCGGG... at -193 (score 62.9)
  thiB (VV1_0703): Thiamin ABC transporter, substrate-binding component
  thiP (VV1_0702): Thiamin ABC transporter, transmembrane component
  thiQ (VV1_0701): Thiamin ABC transporter, ATPase component
Operon thiD
  Element: GCCAACATAGTCGGG... at -188 (score 77.5)
  thiD (VV21433): Phosphomethylpyrimidine kinase (EC 2.7.4.7)

Regulon: TPP regulon
Biological process: Thiamine biosynthesis
Effector: Thiamine pyrophosphate
Regulator family: RF00059
Regulog: TPP - Vibrionales
